Beta-cell metabolism under increasing fuel pressure (11.7 to 35 mM glucose) in the time span of 2–8 h
Pancreatic β-cells respond to fuel pressure with an early metabolic switch. Ronja M. Malinowski, et al. Sci Rep. 2020;10:15413. PMC7508987, F7

Schematic representation of β-cell metabolism under increasing fuel pressure (11.7 to 35 mM glucose) in the time span of 2–8 h. Measured amounts of pyruvate and lactate (nmol) after 2 h incubation are displayed for the three glucose concentrations. After 2 h incubation there is: Constant glucose consumption, constant production of glutamate (TCA cycle), constant production of lactate but large plasticity in the pyruvate pool (white circle). To account for the loss in observed pyruvate a divergence pathway away from the central glycolysis must take place. This divergence pathway (depicted as “X”) has the rate corresponding to the determined loss of pyruvate (0.3 nmol/min) for 11.7 and 17 mM glucose. At very high fuel pressure (35 mM) this metabolic pathway is not used anymore and pyruvate accumulates. Blue arrows indicate undetermined rates from 0–2 h. All data are scaled relative to the mildest conditions at 11.7 mM and 2 h for visualization (see Tab. for actual numbers).
